MNXR162561: R hydroxy phenyl acyl CoA thioesterase Phenyl C60

Reaction: 3 Hydroxy 6 phenylhexanoic acid + CoA = 3 Hydroxyphenylhexanoyl CoA + H2O
Not balanced or not checked.

The same reaction in each source database:
- BiGG RHACOAEP60 (R hydroxy phenyl acyl CoA thioesterase Phenyl C60): Coenzyme A + H+ + 3 Hydroxy 6 phenylhexanoic acid = H2O H2O + 3 Hydroxyphenylhexanoyl CoA
